glycerol dehydrogenase
KEGG ortholog K00005
Symbol: gldA
EC: 1.1.1.6

[Reactions catalysed]
- Glycerol + NAD+ <=> Glycerone + NADH + H+ (R01034)
- (S)-Lactaldehyde + NAD+ <=> Methylglyoxal + NADH + H+ (R10715)
- Propane-1,2-diol + NAD+ <=> Hydroxyacetone + NADH + H+ (R10717)

[Pathways]
- Glycerolipid metabolism (map00561)
- Propanoate metabolism (map00640)
- Metabolic pathways (map01100)
- Biosynthesis of secondary metabolites (map01110)

[Functional classification]
- Enzymes > 1. Oxidoreductases > 1.1  Acting on the CH-OH group of donors > 1.1.1  With NAD+ or NADP+ as acceptor > 1.1.1.6  glycerol dehydrogenase

[Genes in model organisms]
- Escherichia coli K-12 MG1655: gldA
- Schizosaccharomyces pombe (fission yeast): gld1

[Cross-references]
- COG: COG0371
- GO: 0008888

[References]
- Truniger V and Boos W. Mapping and cloning of gldA, the structural gene of the Escherichia coli glycerol dehydrogenase. J Bacteriol 176:1796-800 (1994) PMID:8132480
- Subedi KP et al. Role of GldA in dihydroxyacetone and methylglyoxal metabolism of Escherichia coli K12. FEMS Microbiol Lett 279:180-7 (2008) doi:10.1111/j.1574-6968.2007.01032.x
